MNXR164776: very-long-chain 3-oxoacyl-CoA synthase

Reaction: (6Z,9Z,12Z,15Z,18Z)-tetracosapentaenoyl-CoA (MNXM1103884) + malonyl-CoA (MNXM1106093) + H(+) (MNXM1) = CO2 (MNXM13) + CoA (MNXM727276) + (8Z,11Z,14Z,17Z,20Z)-3-oxohexacosapentaenoyl-CoA (MNXM819352)
Mass and charge balanced.
Compounds:
- (6Z,9Z,12Z,15Z,18Z)-tetracosapentaenoyl-CoA (MNXM1103884; chebi:74084), C45H68N7O17P3S, charge -4, SMILES CCCCC/C=C\C/C=C\C/C=C\C/C=C\C/C=C\CCCCC(=O)SCCNC(=O)CCNC(=O)[C@H](O)C(C)(C)COP(=O)([O-])OP(=O)([O-])OC[C@H]1O[C@@H](N2C=NC3=C2N=CN=C3N)[C@H](O)[C@@H]1OP(=O)([O-])[O-]
- malonyl-CoA (MNXM1106093; chebi:57384), C24H33N7O19P3S, charge -5, SMILES CC(C)(COP(=O)([O-])OP(=O)([O-])OC[C@H]1O[C@@H](N2C=NC3=C2N=CN=C3N)[C@H](O)[C@@H]1OP(=O)([O-])[O-])[C@@H](O)C(=O)NCCC(=O)NCCSC(=O)CC(=O)[O-]
- H(+) (MNXM1; mnx:PROTON), H, charge 1, SMILES [H+]
- CO2 (MNXM13; chebi:16526), CO2, charge 0, SMILES O=C=O
- CoA (MNXM727276; chebi:57287), C21H32N7O16P3S, charge -4, SMILES CC(C)(COP(=O)([O-])OP(=O)([O-])OC[C@H]1O[C@@H](N2C=NC3=C2N=CN=C3N)[C@H](O)[C@@H]1OP(=O)([O-])[O-])[C@@H](O)C(=O)NCCC(=O)NCCS
- (8Z,11Z,14Z,17Z,20Z)-3-oxohexacosapentaenoyl-CoA (MNXM819352; metacycM:CPD-22050), C47H70N7O18P3S, charge -4, SMILES CCCCC/C=C\C/C=C\C/C=C\C/C=C\C/C=C\CCCCC(=O)CC(=O)SCCNC(=O)CCNC(=O)[C@H](O)C(C)(C)COP(=O)([O-])OP(=O)([O-])OC[C@H]1O[C@@H](N2C=NC3=C2N=CN=C3N)[C@H](O)[C@@H]1OP(=O)([O-])[O-]
EC numbers: 2.3.1.199 (very-long-chain 3-oxoacyl-CoA synthase)

The same reaction in each source database:
- MetaCyc RXN-20384: malonyl-CoA + (6Z,9Z,12Z,15Z,18Z)-tetracosapentaenoyl-CoA + H+ => (8Z,11Z,14Z,17Z,20Z)-3-oxohexacosapentaenoyl-CoA + CO2 + coenzyme A
